succinyladenosine
Danio rerio, Comparative Toxicogenomics Database, MeSH C043565

Effects on cell and tissue processes:
- [[Cadmium co-treated with [Polyvinyl Chloride results in increased abundance of Microplastics]] affects metabolic process] which results in decreased abundance of succinyladenosine, in Intestines (PMID 39288879)
